MNXR192491: reaction in the MetaNetX namespace

Reaction: 6,7-dihydroxy-3-isocyanochromen-2-one = (2E)-3-(3,4-dioxocyclohexa-1,5-dien-1-yl)-2-isocyanoprop-2-enoate + H(+)
Mass and charge balanced.
Compounds:
- 6,7-dihydroxy-3-isocyanochromen-2-one (MNXM1108584; seedM:cpd33037), C10H6NO4, charge 1, SMILES C#[N+]C1=CC2=CC(O)=C(O)C=C2OC1=O
- (2E)-3-(3,4-dioxocyclohexa-1,5-dien-1-yl)-2-isocyanoprop-2-enoate (MNXM1112436; seedM:cpd34042), C10H5NO4, charge 0, SMILES C#[N+]/C(=C/C1=CC(=O)C(=O)C=C1)C(=O)[O-]
- H(+) (MNXM1; mnx:PROTON), H, charge 1, SMILES [H+]

The same reaction in each source database:
- ModelSEED rxn41532: H+ + (2E)-3-(3,4-dioxocyclohexa-1,5-dien-1-yl)-2-isocyanoprop-2-enoate = 6,7-dihydroxy-3-isocyanochromen-2-one
